# AraC regulon

Organism: Klebsiella pneumoniae subsp. pneumoniae MGH 78578
Source: RegPrecise 3
Regulator type: Transcription factor
Regulation mode: activator (repressor)
Size: 13 genes in 6 operons
Method: comparative genomics reconstruction; positions are relative to the first gene's start codon

Regulated operons:
- araC. Sites: TCAGGCCGGATTCGCTA-(4)-TATGGATTATTTTGCTG at -277 (score 8.5); TGTGGACTTTTCTGCCG-(4)-TATAGACACTTTTGTTA at -203 (score 8.7). Genes: araC (KPN_00063): Arabinose operon regulatory protein, AraC family.
- araF-araG-araH. Sites: CAAGGATAAGCCTGCTG-(4)-TATAGATGATCCTGCTA at -282 (score 8.3); TATGTCATTTTTTGCTA-(4)-TATGTACGCAATTACTG at -207 (score 7.2). Genes: araF (KPN_02396): L-arabinose-binding periplasmic protein precursor AraF (TC 3.A.1.2.2); araG (KPN_02395): L-arabinose transport ATP-binding protein AraG (TC 3.A.1.2.2); araH (KPN_02394): L-arabinose transport system permease protein (TC 3.A.1.2.2).
- araE. Sites: CAGCAATATAGTCCATA-(4)-TGGCTTATCCTGCCTGA at -159 (score 7.5); TGGCAGGAAAAAAATGA-(4)-AATCAGTAACGACTCTA at -73 (score 4.9). Genes: araE (KPN_03264): Low-affinity L-arabinose transport system proton symport protein.
- araB-araA-araD. Sites: TAACAAAAGTGTCTATA-(4)-CGGCAGAAAAGTCCACA at -172 (score 8.7); CAGCAAAATAATCCATA-(4)-TAGCGAATCCGGCCTGA at -98 (score 8.5). Genes: araB (KPN_00062): Ribulokinase (EC 2.7.1.16); araA (KPN_00061): L-arabinose isomerase (EC 5.3.1.4); araD (KPN_00060): L-ribulose-5-phosphate 4-epimerase (EC 5.1.3.4).
- araJ. Site: GGACGGTAAAGGCGACA-(4)-TAAAACCGACATCAACA at -310 (score 4.4). Genes: araJ (KPN_01860): Protein AraJ precursor.
- ytfQ-ytfR-ytfT-yjfF. Site: TGACATGAAAATCCATA-(4)-TAGCCACATCATGAATA at -324 (score 7.4). Genes: ytfQ (KPN_04622): Galactose/arabinose ABC transport system, periplasmic binding protein YtfQ precursor; ytfR (KPN_04623): Galactose/arabinose ABC transport system, ATP-binding protein YtfR (EC 3.6.3.17); ytfT (KPN_04624): Galactose/arabinose ABC transport system, permease protein YtfT; yjfF (KPN_04625): Galactose/arabinose ABC transport system, permease protein YjfF.

Biological process: Arabinose utilization
Effector: Arabinose
Regulator family: AraC
Regulator locus tag: KPN_00063
Regulog: AraC - Enterobacterales
